Reaction: CO2 + 2 NADP(+) + palmitoyl-[acyl-carrier protein] + acyl carrier protein + H2O = myristoyl-[acyl-carrier protein] + carboxyacetyl-[acyl-carrier protein] + 2 NADPH
Not balanced or not checked.

The same reaction in each source database:
- BiGG: Acyl carrier protein + CO2 CO2 + H2O H2O + 2 Nicotinamide adenine dinucleotide phosphate + Palmitoyl-ACP (n-C16:0ACP) = 3 H+ + Malonyl-[acyl-carrier protein] + Myristoyl-ACP (n-C14:0ACP) + 2 Nicotinamide adenine dinucleotide phosphate - reduced

Names: Fatty acyl ACP synthase n C160ACP mitochondrial; Fatty acid biosynthesis (n-C16:0)

Source identifiers: BiGG FAS160ACPm, BiGG FASC160ACP
MetaNetX MNXR99398
